MNXR168151: reaction in the MetaNetX namespace

Reaction: (5Z,8Z,11Z,14Z)-eicosatetraenoate (MNXM1107770) + O2 (MNXM735438) = (15R)-hydroperoxy-(5Z,8Z,11Z,13E)-eicosatetraenoate (MNXM146465)
Mass and charge balanced.
Compounds:
- (5Z,8Z,11Z,14Z)-eicosatetraenoate (MNXM1107770; chebi:32395), C20H31O2, charge -1, SMILES CCCCC/C=C\C/C=C\C/C=C\C/C=C\CCCC(=O)[O-]
- O2 (MNXM735438; chebi:15379), O2, charge 0, SMILES O=O
- (15R)-hydroperoxy-(5Z,8Z,11Z,13E)-eicosatetraenoate (MNXM146465; chebi:82626), C20H31O4, charge -1, SMILES CCCCC[C@H](/C=C/C=C\C/C=C\C/C=C\CCCC(=O)[O-])OO
EC numbers: 1.13.11

The same reaction in each source database:
- MetaCyc RXN-23393: arachidonate + dioxygen => (15R)-HpETE
- Rhea 42284: (5Z,8Z,11Z,14Z)-eicosatetraenoate + O2 = (15R)-hydroperoxy-(5Z,8Z,11Z,13E)-eicosatetraenoate
